Frequent alterations in cytoskeleton remodelling genes in primary and metastatic lung adenocarcinomas
Frequent alterations in cytoskeleton remodelling genes in primary and metastatic lung adenocarcinomas. Kui Wu, et al. Nat Commun. 2015;6:10131. PMC4682110, Figure 5

(a) Somatic mutations, copy umber alterations and genomic rearrangements affecting p53 signalling/cell cycle process, RTK/Ras/PI3K pathway, cytoskeleton remodelling regulation and histone/chromatin modification. Percentage presented alteration frequencies in 101 primary tumours and 35 metastatic tumours, respectively. (b) Network connection of genes involved in cytoskeleton remodelling regulation. Gene–gene interactions are inferred by CytoScape program.

Text mining of the figure suggests these Homo sapiens genes: FLT1, MYC, EGFR, SMAD2, SMAD4, ERBB2, CDKN2A, BRAF, MAP2K1, MDM2, CCND1, ALK, CDKN2B, AKT1, TSC1, MTOR, CCNE2, ITGB8, ITGB4, CDK4, CHEK2, STK11, CDK6, MECP2, SETD2, IQGAP3, RHPN2, CDC42, SMARCA4, CREBBP, RAC1, RAC3, TRIO, KDM5B, FSCN1, FSCN2, LRP1B, APBB1, SFN, APC, SRC
